Candidate Homo sapiens genes, from OCR of the figure and alias matching: PAEP, RASA1, ENO4, ENO1, ENO3, CIT, PHKA2, PTCRA, CEACAM1, ENO2, PRKG1, VCAN

Caption: The scheme of the central carbon metabolism (CCM, upper panel), with indicated genes coding for enzymes involved in particular reactions. Colored backgrounds indicate glycolysis/gluconeogenesis (green), pentose phosphate pathway (violet), the overflow reactions (gray), and the Krebs cycle (yellow). Lower panel demonstrates the pattern of suppressions of effects of mutations in genes coding for replication factors in B. subtilis and E. coli by particular mutations in genes coding for CCM enzymes, involved in glycolysis/gluconeogenesis, pentose phosphate pathway (PPP) or the overflow reactions. In both panels, red color indicates specific suppressions in B. subtilis, and blue color indicates specific suppressions in E. coli. Abbreviations: 1,3-BGP, 1,3-biphosphoglycerate; 2PG, 2-phosphoglycerate; 3PG, 3-phosphoglycerate; G3P, galactose-3-phosphate; G6P, glucose-6-phosphate; F6P, fructose-6-phosphate; OXA, oxaloacetate; PBP, fructose-1,6-biphosphate; GAP, glyceraldehyde 3-phosphate; PEP, phosphoenolpyruvate; PYR, pyruvate; Ru5P, ribulose-5-phosphate; R5P, ribose-5-phosphate; S7P, sedoheptulose-7-phosphate; E4P, erythrose-4-phosphate; Ac-CoA, acetyl coenzyme A; Acetyl-P, acetyl phosphate; Ac-AMP, acetyl-AMP; CIT, citrate; SUC, succinate; X5P, xylulose-5-phosphate.
Paper: Replicating DNA by cell factories: roles of central carbon metabolism and transcription in the control of DNA replication in microbes, and implications for understanding this process in human cells. Sylwia Barańska, et al. Microb Cell Fact. 2013;12:55-55. PMC3698200, Figure 1
Pathway figure: Central carbon metabolism
